desmethyl dehydrophos (cpd23667) in ModelSEED biochemistry

formula C10H20N3O5P, charge 0, mass 293.0; SMILES CC(=NC(=O)[C@H](CC(C)C)NC(=O)C[NH3+])P(=O)([O-])O; InChIKey DZZUVUGHYBFOQP-QMMMGPOBSA-N

Synonyms: demethyldehydrophos

MetaCyc CPD-12973

Formed in:
- H+ + [1-(2-amino-4-methylpentanamido)ethenyl]phosphonate + Charged-GLY-tRNAs <=> desmethyl dehydrophos + GLY-tRNAs (rxn22314, EC 2.3.2.-)
Consumed in:
- S-Adenosyl-L-methionine + desmethyl dehydrophos => S-Adenosyl-homocysteine + H+ + A53868 (rxn22315, EC 2.1.1.-, 2.1.1.M5)